Data on one enzyme class from the literature (BRENDA)

Alexson, S.E.H.; Nedergard, J. A novel type of short- and medium-chain acyl-CoA hydrolases in brown adipose tissue mitochondria (1988), J. Biol. Chem., 263, 13564-13571.
Organisms: Mesocricetus auratus
Natural substrates and products: acyl-CoA + H2O -> CoA + a carboxylate
Substrates and products: malonyl-CoA + H2O -> malonate + CoA (very poor substrate); broad substrate spectrum, substrate specificity; nonanoyl-CoA + H2O -> CoA + nonanoate (best substrate); octanoyl-CoA + H2O -> CoA + octanoate
Cofactors: ADP (requirement)
Metals and ions: Ba2+ (activation); Ca2+ (activation); K+ (activation, 0.2 M); Li+ (activation); Mg2+ (activation); no activation by Na+
Activators (+): cold acclimation induces enzyme activity; no activation by ATP or AMP
Inhibitors (-): AMP (inhibitory at high concentration); ATP (inhibitory at high concentration); beta-NADH (stereospecific: not alpha-NADH, reversible by ADP or Ca2+, not by Mg2+); Cd2+; no inhibition by alpha-NADH, NADPH, NAD+, EDTA or EGTA; Ni2+
KM: 0.013 mM for ADP (pH 7.4, 25°C); 0.3 mM for Ca2+ (pH 7.4, 25°C)
Specific activity: 0.11 µmol/min/mg (mitochondria)
Localisation: mitochondrial matrix; submitochondrial and subcellular distribution
Source tissue: brown adipose tissue; not in liver tissue
pH optimum: 7.4 (assay at)
Temperature optimum: 25 °C (assay at)
Thermal stability: 25 °C (t1/2: 1 min, in buffer with Triton X-100 but without substrates, decrease of activity in intact mitochondria, ADP stabilizes: t1/2: 1 h, substrates protect)
Stability: ADP stabilizes

Alexson, S.E.H.; Svensson, L.T.; Nedergaard, J. NADH-sensitive propionyl-CoA hydrolase in brown adipose tissue mitochondria of the rat (1989), Biochim. Biophys. Acta, 1005, 13-19.
Organisms: Rattus norvegicus
Substrates and products: broad substrate spectrum, substrate specificity; from the substrate specificity curves it is not possible to conclude whether the long-chain acyl-CoA hydrolase activity is due to the broad-spectrum enzyme or to a different long-chain acyl-CoA hydrolase; nonanoyl-CoA + H2O -> CoA + nonanoate (best substrate)
Activators (+): cold acclimation induces enzyme activity
Inhibitors (-): beta-NADH (weak inhibition, 46% at 0.4 mM)
Localisation: mitochondrial matrix; mitochondrion; submitochondrial and subcellular distribution
Source tissue: brown adipose tissue
Molecular weight: 100000 Da (about, gel filtration)
Purification: partial

Enzyme: EC 3.1.2.19: ADP-dependent medium-chain-acyl-CoA hydrolase.
Alexson 1988, Protein: Syrian hamster, adult female, acclimated to cold
Alexson 1989, Protein: adult female Sprague-Dawley rats